3-methyladenine (part 2 of 2)
Mus musculus, Comparative Toxicogenomics Database, MeSH C025946

- 3-methyladenine inhibits the reaction [Alpha-Amanitin results in increased apoptotic process], in Liver, Cell Line, Tumor (PMID 35175747)
- 3-methyladenine inhibits the reaction [Lithium Chloride inhibits the reaction [Cisplatin results in increased apoptotic process]], in Cochlea, Cell Line, Transformed (PMID 31220555)
- 3-methyladenine inhibits the reaction [MIRLET7G mRNA results in increased apoptotic process], in Granulosa Cells (PMID 27417237)
- 3-methyladenine inhibits the reaction [Paraquat results in increased apoptotic process], in Brain, Lateral Ventricles, Neural Stem Cells, Cells, Cultured (PMID 30171970)
- 3-methyladenine inhibits the reaction [procyanidin B2 inhibits the reaction [Hydrogen Peroxide results in increased apoptotic process]], in Ovarian Follicle, Granulosa Cells, Cells, Cultured (PMID 27057282)
- 3-methyladenine promotes the reaction [Fluorouracil results in increased apoptotic process], in Colon, Cell Line, Tumor (PMID 19116755)
- 3-methyladenine promotes the reaction [gelsenicine results in increased apoptotic process], in Neurons, Cell Line, Tumor (PMID 35588915)
- 3-methyladenine results in increased apoptotic process, in Blastocyst (PMID 21681844)
- 3-methyladenine results in increased apoptotic process, in Liver (PMID 31513885)
- TRP53BP2 protein affects the reaction [3-methyladenine results in increased apoptotic process], in Liver (PMID 31513885)
- 3-methyladenine inhibits the reaction [[Lipopolysaccharides co-treated with Uric Acid] results in increased autophagosome assembly], in RAW 264.7 Cells (PMID 36796188)
- 3-methyladenine inhibits the reaction [Calcitriol results in increased autophagy], in Macrophages (PMID 19748465)
- 3-methyladenine inhibits the reaction [Lithium results in increased autophagy], in Embryonic Structures, Fibroblasts, Cells, Cultured (PMID 19183256)
- 3-methyladenine inhibits the reaction [Lithium results in increased autophagy], in Neurons, Cell Line, Tumor (PMID 19183256)
- 3-methyladenine results in decreased autophagy, in Antigen-Presenting Cells (PMID 19252503)
- 3-methyladenine inhibits the reaction [Paraquat results in decreased cardiac muscle cell contraction], in Myocytes, Cardiac (PMID 25092649)
- 3-methyladenine inhibits the reaction [CASP2 protein affects the reaction [Rotenone results in increased cell death]], in Brain, Neurons, Cells, Cultured (PMID 21216964)
- 3-methyladenine inhibits the reaction [Chloroquine results in increased cell death], in Telencephalon, Neurons, Cells, Cultured (PMID 11589424)
- 3-methyladenine inhibits the reaction [Paraquat results in decreased cell growth], in Brain, Lateral Ventricles, Neural Stem Cells, Cells, Cultured (PMID 30171970)
- 3-methyladenine results in decreased cell growth, in Brain, Lateral Ventricles, Neural Stem Cells, Cells, Cultured (PMID 30171970)
- 3-methyladenine inhibits the reaction [procyanidin B2 inhibits the reaction [Hydrogen Peroxide results in decreased cell population proliferation]], in Ovarian Follicle, Granulosa Cells, Cells, Cultured (PMID 27057282)
- 3-methyladenine affects the reaction [GSK3B protein affects the reaction [Cisplatin results in decreased cellular metabolic process]], in Cochlea, Cell Line, Transformed (PMID 31220555)
- 3-methyladenine inhibits the reaction [anemoside B4 inhibits the reaction [Lipopolysaccharides results in decreased cellular metabolic process]], in Hepatocytes, Cells, Cultured (PMID 34051206)
- 3-methyladenine inhibits the reaction [Lithium Chloride inhibits the reaction [Cisplatin results in decreased cellular metabolic process]], in Cochlea, Cell Line, Transformed (PMID 31220555)
- 3-methyladenine inhibits the reaction [MIRLET7G mRNA results in decreased cellular metabolic process], in Granulosa Cells (PMID 27417237)
- 3-methyladenine promotes the reaction [gelsenicine results in decreased cellular metabolic process], in Neurons, Cell Line, Tumor (PMID 35588915)
- 3-methyladenine results in decreased cellular response to nicotine, in Colon, Intestinal Mucosa (PMID 31926917)
- 3-methyladenine inhibits the reaction [[Caffeine results in decreased response to UV] which results in decreased epidermis morphogenesis], in Skin (PMID 30555576)
- 3-methyladenine inhibits the reaction [anemoside B4 inhibits the reaction [[Lipopolysaccharides affects glutathione metabolic process] which results in decreased abundance of Glutathione]], in Hepatocytes, Cells, Cultured (PMID 34051206)
- 3-methyladenine inhibits the reaction [HU 308 inhibits the reaction [Dextran Sulfate results in increased inflammatory response]], in Colon (PMID 27611972)
- [3-methyladenine co-treated with Taurine] inhibits the reaction [Particulate Matter results in increased leukocyte migration involved in inflammatory response], in Lung (PMID 29078374)
- [3-methyladenine co-treated with Taurine] inhibits the reaction [Vehicle Emissions results in increased leukocyte migration involved in inflammatory response], in Lung (PMID 29078374)
- 3-methyladenine inhibits the reaction [1-nitropyrene results in increased leukocyte migration involved in inflammatory response], in Lung (PMID 29078374)
- 3-methyladenine inhibits the reaction [Particulate Matter results in increased leukocyte migration involved in inflammatory response], in Lung (PMID 28867211)
- Taurine promotes the reaction [3-methyladenine inhibits the reaction [1-nitropyrene results in increased leukocyte migration involved in inflammatory response]], in Lung (PMID 29078374)
- 3-methyladenine inhibits the reaction [Arsenic Trioxide affects lipid droplet formation], in Aorta (PMID 33462182)
- 3-methyladenine inhibits the reaction [trigonelline inhibits the reaction [Palmitic Acid results in increased lipid droplet formation]], in Hepatocytes, Cell Line (PMID 30208301)
- 3-methyladenine results in increased lipid droplet formation, in Hepatocytes, Cell Line (PMID 30208301)
- 3-methyladenine inhibits the reaction [[Caffeine results in decreased response to UV] which results in decreased lipid oxidation], in Skin (PMID 30555576)
- 3-methyladenine inhibits the reaction [[[Caffeine results in decreased response to UV] which results in decreased lipid oxidation] which results in decreased abundance of 4-hydroxy-2-nonenal], in Skin (PMID 30555576)
- 3-methyladenine inhibits the reaction [[[Caffeine results in decreased response to UV] which results in decreased lipid oxidation] which results in decreased abundance of Malondialdehyde], in Skin (PMID 30555576)
- 3-methyladenine promotes the reaction [Silicon Dioxide analog results in increased membrane disassembly], in RAW 264.7 Cells (PMID 28161448)
- 3-methyladenine inhibits the reaction [[Busulfan affects membrane lipid catabolic process] which results in increased abundance of Malondialdehyde], in Testis, Cell Line (PMID 38220133)
- 3-methyladenine inhibits the reaction [[Busulfan affects membrane lipid catabolic process] which results in increased abundance of Malondialdehyde], in Testis (PMID 38220133)
- 3-methyladenine inhibits the reaction [Arsenic Trioxide affects necrotic cell death], in Aorta (PMID 33462182)
- 3-methyladenine results in increased necrotic cell death, in Liver (PMID 31513885)
- 3-methyladenine inhibits the reaction [Nicotine inhibits the reaction [Dextran Sulfate results in increased negative regulation of cell population proliferation]], in Colon (PMID 31926917)
- 3-methyladenine inhibits the reaction [Nicotine inhibits the reaction [Dextran Sulfate results in increased negative regulation of multicellular organism growth]], in Body Regions (PMID 31926917)
- 3-methyladenine inhibits the reaction [Nicotine inhibits the reaction [Dextran Sulfate results in increased negative regulation of organ growth]], in Colon (PMID 31926917)
- 3-methyladenine inhibits the reaction [Dibutyl Phthalate affects ovarian follicle development], in Ovarian Follicle (PMID 37277016)
- 3-methyladenine inhibits the reaction [Caffeine inhibits the reaction [2,2'-azobis(2-amidinopropane) results in increased oxidative stress-induced premature senescence]], in NIH 3T3 Cells (PMID 30555576)
- 3-methyladenine inhibits the reaction [Caffeine inhibits the reaction [[2,2'-azobis(2-amidinopropane) results in increased oxidative stress-induced premature senescence] which results in increased expression of GLB1 protein]], in NIH 3T3 Cells (PMID 30555576)
- 3-methyladenine inhibits the reaction [nuciferine results in increased positive regulation of angiogenesis], in Skin, Surgical Flaps (PMID 37126988)
- 3-methyladenine inhibits the reaction [cyanoginosin LR results in increased positive regulation of apoptotic process], in Sertoli Cells, Cell Line (PMID 34175825)
- 3-methyladenine inhibits the reaction [dibromoacetonitrile results in increased positive regulation of apoptotic process], in Hippocampus, Neurons, Cell Line (PMID 38065397)
- 3-methyladenine inhibits the reaction [Nicotine inhibits the reaction [Dextran Sulfate results in increased positive regulation of apoptotic process]], in Colon (PMID 31926917)
- 3-methyladenine promotes the reaction [Dibutyl Phthalate results in increased positive regulation of apoptotic process], in Spermatocytes, Cell Line (PMID 26804720)
- 3-methyladenine promotes the reaction [[PNPLA2 gene mutant form results in increased response to hydrostatic pressure] which results in increased positive regulation of apoptotic process], in Myocytes, Cardiac (PMID 35218467)
- 3-methyladenine promotes the reaction [Resveratrol results in increased positive regulation of apoptotic process], in Brain, Neural Stem Cells, Cell Line, Tumor (PMID 37482209)
- [cordycepin co-treated with 3-methyladenine] results in increased positive regulation of apoptotic process, in Leydig Cells, Cell Line, Tumor (PMID 26303320)
- 3-methyladenine inhibits the reaction [beta-thujaplicin results in increased positive regulation of autophagic cell death], in Mammary Glands, Animal, Cell Line, Tumor (PMID 25044443)
- 3-methyladenine inhibits the reaction [beta-thujaplicin results in increased positive regulation of autophagic cell death], in Colon, Cell Line, Tumor (PMID 25044443)
- 3-methyladenine inhibits the reaction [beta-thujaplicin results in increased positive regulation of autophagosome assembly], in Mammary Glands, Animal, Cell Line, Tumor (PMID 25044443)
- 3-methyladenine inhibits the reaction [beta-thujaplicin results in increased positive regulation of autophagosome assembly], in Colon, Cell Line, Tumor (PMID 25044443)
- 3-methyladenine inhibits the reaction [Caffeine results in increased positive regulation of autophagosome assembly], in NIH 3T3 Cells (PMID 30555576)
- 3-methyladenine inhibits the reaction [Caffeine results in increased positive regulation of autophagosome assembly], in Skin (PMID 30555576)
- 3-methyladenine inhibits the reaction [POLG gene mutant form results in increased positive regulation of autophagosome assembly], in Epidermis, Cell Line (PMID 30038268)
- 3-methyladenine inhibits the reaction [[Air Pollutants results in increased abundance of Particulate Matter] which results in increased positive regulation of autophagy], in Spermatogonia (PMID 37858773)
- 3-methyladenine inhibits the reaction [[Flame Retardants results in increased abundance of 2,2',4,4'-tetrabromodiphenyl ether] which results in increased positive regulation of autophagy], in Hippocampus, Neurons, Cell Line (PMID 38995820)
- 3-methyladenine inhibits the reaction [[Flame Retardants results in increased abundance of hexabromocyclododecane] which results in increased positive regulation of autophagy], in Hippocampus, Neurons, Cell Line (PMID 38995820)
- 3-methyladenine inhibits the reaction [[Flame Retardants results in increased abundance of tetrabromobisphenol A] which results in increased positive regulation of autophagy], in Hippocampus, Neurons, Cell Line (PMID 38995820)
- 3-methyladenine inhibits the reaction [Resveratrol results in increased positive regulation of autophagy], in Brain, Neural Stem Cells, Cell Line, Tumor (PMID 37482209)
- 3-methyladenine inhibits the reaction [POLG gene mutant form results in increased positive regulation of cell population proliferation], in Epidermis, Cell Line (PMID 30038268)
- 3-methyladenine inhibits the reaction [Busulfan results in increased positive regulation of ferroptosis], in Testis, Cell Line (PMID 38220133)
- 3-methyladenine inhibits the reaction [Busulfan results in increased positive regulation of ferroptosis], in Testis (PMID 38220133)
- 3-methyladenine inhibits the reaction [Particulate Matter results in increased positive regulation of neutrophil extravasation], in Lung (PMID 28867211)
- 3-methyladenine inhibits the reaction [Ethanol results in increased positive regulation of organ growth], in Liver (PMID 37898230)
- 3-methyladenine affects the reaction [Dibutyl Phthalate results in increased protein lipidation], in Oocytes (PMID 37277016)
- 3-methyladenine inhibits the reaction [Alpha-Amanitin results in increased protein lipidation], in Liver, Cell Line, Tumor (PMID 35175747)
- 3-methyladenine inhibits the reaction [Arsenic Trioxide results in increased protein lipidation], in RAW 264.7 Cells (PMID 33462182)
- 3-methyladenine inhibits the reaction [gelsenicine results in increased protein lipidation], in Neurons, Cell Line, Tumor (PMID 35588915)
- 3-methyladenine inhibits the reaction [3,8-dihydroxy-6H-dibenzo(b,d)pyran-6-one inhibits the reaction [Doxorubicin affects protein lipidation involved in autophagosome assembly]], in Heart (PMID 39725191)
- 3-methyladenine inhibits the reaction [Cisplatin results in increased protein lipidation involved in autophagosome assembly], in Organ of Corti, Cell Line (PMID 29454061)
- 3-methyladenine inhibits the reaction [Particulate Matter results in increased protein lipidation involved in autophagosome assembly], in Liver (PMID 29176715)
- 3-methyladenine inhibits the reaction [POLG gene mutant form results in increased protein lipidation involved in autophagosome assembly], in Epidermis, Cell Line (PMID 30038268)
- 3-methyladenine inhibits the reaction [[Caffeine results in decreased response to UV] which results in decreased protein oxidation], in Skin (PMID 30555576)
- 3-methyladenine inhibits the reaction [1-nitropyrene results in increased reactive oxygen species biosynthetic process], in Lung (PMID 29078374)
- ATG7 protein affects the reaction [3-methyladenine inhibits the reaction [1-nitropyrene results in increased reactive oxygen species biosynthetic process]], in Lung (PMID 29078374)
- ATG7 protein affects the reaction [[Taurine co-treated with 3-methyladenine] inhibits the reaction [1-nitropyrene results in increased reactive oxygen species biosynthetic process]], in Lung (PMID 29078374)
- [Taurine co-treated with 3-methyladenine] inhibits the reaction [1-nitropyrene results in increased reactive oxygen species biosynthetic process], in Lung (PMID 29078374)
- 3-methyladenine promotes the reaction [[PNPLA2 gene mutant form results in increased response to hydrostatic pressure] which results in decreased lipidation of MAP1LC3B protein], in Myocytes, Cardiac (PMID 35218467)
- 3-methyladenine promotes the reaction [[PNPLA2 gene mutant form results in increased response to hydrostatic pressure] which results in increased abundance of Superoxides], in Myocytes, Cardiac (PMID 35218467)
- 3-methyladenine promotes the reaction [[PNPLA2 gene mutant form results in increased response to hydrostatic pressure] which results in increased MTOR protein], in Myocytes, Cardiac (PMID 35218467)
- 3-methyladenine promotes the reaction [[PNPLA2 gene mutant form results in increased response to hydrostatic pressure] which results in increased ULK1 protein], in Myocytes, Cardiac (PMID 35218467)
- 3-methyladenine inhibits the reaction [Caffeine results in decreased response to UV], in Skin (PMID 30555576)
- 3-methyladenine inhibits the reaction [[Caffeine results in decreased response to UV] which results in decreased expression of CDKN1A protein], in Skin (PMID 30555576)
- 3-methyladenine inhibits the reaction [[Caffeine results in decreased response to UV] which results in decreased phosphorylation of TRP53 protein], in Skin (PMID 30555576)
- 3-methyladenine inhibits the reaction [[Caffeine results in decreased response to UV] which results in decreased stress-induced premature senescence], in Skin (PMID 30555576)
- 3-methyladenine inhibits the reaction [[[Caffeine results in decreased response to UV] which results in decreased stress-induced premature senescence] which results in decreased expression of GLB1 protein], in Skin (PMID 30555576)
- 3-methyladenine inhibits the reaction [[Caffeine results in decreased response to UV] which results in increased expression of SIRT3 protein], in Skin (PMID 30555576)
- 3-methyladenine inhibits the reaction [anemoside B4 inhibits the reaction [Lipopolysaccharides results in decreased superoxide dismutase activity]], in Hepatocytes, Cells, Cultured (PMID 34051206)
- 3-methyladenine inhibits the reaction [trigonelline inhibits the reaction [Palmitic Acid results in increased triglyceride biosynthetic process]], in Hepatocytes, Cell Line (PMID 30208301)
- 3-methyladenine promotes the reaction [Palmitic Acid results in increased triglyceride biosynthetic process], in Hepatocytes, Cell Line (PMID 30208301)
